Reaction: hexadecanoate + 1-(5Z,8Z,11Z,14Z,17Z)-Eicosapentaenoyl-sn-glycerol-3-phosphate = 1-5,8,11,14,17-eicosapentaenoyl-2-hexadecanoyl-sn-glycerol-3-phosphate + H2O
Not balanced or not checked.
Compounds:
- hexadecanoate (MNXM108; chebi:7896), C16H31O2, charge -1, SMILES CCCCCCCCCCCCCCCC(=O)[O-]
- 1-(5Z,8Z,11Z,14Z,17Z)-Eicosapentaenoyl-sn-glycerol-3-phosphate (MNXM1091660; biggM:1eicos58111417eg3p)
- 1-5,8,11,14,17-eicosapentaenoyl-2-hexadecanoyl-sn-glycerol-3-phosphate (MNXM1093573; biggM:pa205n3160)
- H2O (WATER; mnx:WATER), H2O, charge 0, SMILES [H]O[H]

The same reaction in each source database:
- BiGG: H+ + Hexadecanoate (n-C16:0) + 1-(5Z,8Z,11Z,14Z,17Z)-Eicosapentaenoyl-sn-glycerol-3-phosphate = H2O H2O + 1-5,8,11,14,17-eicosapentaenoyl-2-hexadecanoyl-sn-glycerol-3-phosphate

Names: Phospholipase A2 (20:5(5Z,8Z,11Z,14Z,17Z)/16:0) (PA)

Source identifiers: BiGG PLA2PA_EPA_PALM_c
MetaNetX MNXR160846
